A biochemical reaction

[Equation]
18-Oxooleate <=> Octadec-9-ene-1,18-dioic-acid

[Compounds]
- 18-Oxooleate (C19617, C18H32O3)
- Octadec-9-ene-1,18-dioic-acid (C19618, C18H32O4)

[Substrate-product pairs]
- 18-Oxooleate / Octadec-9-ene-1,18-dioic-acid (RC00080)

[Pathways]
- Cutin, suberine and wax biosynthesis (map00073)

This reaction is 18-oxooleate:omega-oxo-fatty acid dehydrogenase.
KEGG reaction R09458

[Enzymes]
- (EC 1.2.-.-)
